Reaction: 2 H+ + 2 NADPH + 2,5-Dimethyl-1,4-benzoquinone <-> 2 NADP+ + 2,5-Dichlorohydroquinone (SABIO-RK)

Rattus norvegicus: thioredoxin-disulfide reductase (EC 1.8.1.9), Txnrd1 (O89049). Source: Interactions of quinones with thioredoxin reductase: a challenge to the antioxidant role of the mammalian selenoprotein (PMID 14604985).
  NADPH + 2,5-Dimethyl-1,4-benzoquinone + H+ => NADP+ + 2,5-Dichlorohydroquinone; rate law Ping Pong; recombinant; pH 7, 25 °C; concentration(2,5-Dimethyl-1,4-benzoquinone) 0 to 5e-05 M, kcat 1.8 ± 0.1 s^-1, kcat/Km(2,5-Dimethyl-1,4-benzoquinone) 1.9e+05 ± 1e+04 M^-1 s^-1